Pathway figure: Role of Nicotinamide Adenine Dinucleotide and Related Precursors as Therapeutic Targets for Age-Related Degenerative Diseases: Rationale, Biochemistry, Pharmacokinetics, and Outcomes
Paper: Role of Nicotinamide Adenine Dinucleotide and Related Precursors as Therapeutic Targets for Age-Related Degenerative Diseases: Rationale, Biochemistry, Pharmacokinetics, and Outcomes. Nady Braidy, et al. Antioxid Redox Signal. 2019 Jan 10;30(2):251-294. PMC6277084, F1

Caption: Putative relationship between changes in tryptophan catabolism and de novo NAD+synthesis in ADC neuropathology. Immune-activated oxidative l-tryptophan catabolism can contribute positively to the maintenance of cell viability through increased metabolism of NAD+ in astrocytes and mononuclear phagocytes. However, chronic activation of this pathway may also enhance neuronal excitotoxicity through the production of QUIN and possibly 3-HK. 3-HK, 3-hydroxykynurenine; ADC, AIDS dementia complex; IDO, indoleamine 2,3-dioxygenase; IFN-γ, interferon-gamma; NAD+, nicotinamide adenine dinucleotide; PARP, poly(ADP-ribose) polymerase; QUIN, quinolinic acid. To see this illustration in color, the reader is referred to the web version of this article at www.liebertpub.com/ars
